Reaction: Ditrans,octacis-undecaprenyldiphospho-N-acetyl-(N-acetylglucosaminyl)muramoyl-L-alanyl-gamma-D-isoglutaminyl-L-lysyl-(glycyl)3-D-alanyl-D-alanine (MNXM1093278) + 2 glycine (MNXM29) = Peptidoglycan monomer: ditrans,octacis-undecaprenyldiphospho-N-acetyl-(N-acetylglucosaminyl)muramoyl-L-alanyl-gamma-D-isoglutaminyl-L-lysyl-(glycyl)5-D-alanyl-D-alanine (MNXM1093936) + 2 H2O (WATER)
Not balanced or not checked.
Compounds:
- Ditrans,octacis-undecaprenyldiphospho-N-acetyl-(N-acetylglucosaminyl)muramoyl-L-alanyl-gamma-D-isoglutaminyl-L-lysyl-(glycyl)3-D-alanyl-D-alanine (MNXM1093278; biggM:lip2g3)
- glycine (MNXM29; chebi:57305), C2H5NO2, charge 0, SMILES [NH3+]CC(=O)[O-]
- Peptidoglycan monomer: ditrans,octacis-undecaprenyldiphospho-N-acetyl-(N-acetylglucosaminyl)muramoyl-L-alanyl-gamma-D-isoglutaminyl-L-lysyl-(glycyl)5-D-alanyl-D-alanine (MNXM1093936; biggM:pepm)
- H2O (WATER; mnx:WATER), H2O, charge 0, SMILES [H]O[H]

The same reaction in each source database:
- BiGG: 2 H2O H2O + Peptidoglycan monomer: ditrans,octacis-undecaprenyldiphospho-N-acetyl-(N-acetylglucosaminyl)muramoyl-L-alanyl-gamma-D-isoglutaminyl-L-lysyl-(glycyl)5-D-alanyl-D-alanine = 2 Glycine + Ditrans,octacis-undecaprenyldiphospho-N-acetyl-(N-acetylglucosaminyl)muramoyl-L-alanyl-gamma-D-isoglutaminyl-L-lysyl-(glycyl)3-D-alanyl-D-alanine

Names: N-acetylmuramoyl-L-alanyl-D-glutamyl-L-lysyl-(glycine)3-D-alanyl-D-alanine-diphosphoundecaprenyl-N-acetylglucosamine:glycine transferase

Source identifiers: BiGG LIP2GT3
MetaNetX MNXR159191
